An Ancient Pathway Combining Carbon Dioxide Fixation with the Generation and Utilization of a Sodium Ion Gradient for ATP Synthesis
An Ancient Pathway Combining Carbon Dioxide Fixation with the Generation and Utilization of a Sodium Ion Gradient for ATP Synthesis. Anja Poehlein, et al. PLoS One. 2012;7(3):e33439. PMC3315566, F4

Panel A depicts an indirect coupling via NADH+H+ and the small subunit of the methylene-THF reductase (MetV) as electron input module, panel B a direct coupling of the methylene-THF reductase to the Rnf complex via RnfC2.
